Pathway figure: Ubiquitination and proteasomal degradation of IKBs
Paper: Genomics of the NF-κB signaling pathway: hypothesized role in ovarian cancer. Kristin L. White, et al. Cancer Causes Control. ;22(5):785-801. PMC3119514, F5
Text mining of the figure suggests these Homo sapiens genes: RBX1, CUL1, SKP1

Caption: Ubiquitination and proteasomal degradation of IκBs. The E3 protein-ubiquitin ligase SCFβ-TrCP complex consists of β-TrCP, an F-box protein with a WD repeat region that serves as the docking subunit for the SCFβ-TrCP complex, the adaptor proteins Skp1 and Cul1, and the RING protein Roc1 that recruits the E2 ubiquitin-conjugating enzyme UbcH5. The precursor proteins p100 and p105 are partially degraded to yield functional p52 and p50, respectively. p105 contains a glucine-rich region (GRR), which separates the functional from inhibitory portions of the protein and is essential for its processing. After being marked for ubiquitination by the SCFβ-TrCP complex, the proteasome degrades p105 and p100 until it hits the GRR region signaling the completion of processing and the functional subunit is released, or the proteasome is unable to properly unfold the GRR region, forcing it to complete processing prematurely and release p50/p65. Additionally, the SCFβ-TrCP complex processes IκB after IKKβ phosphorylates IκBα, IκBβ, and IκBε. β-TrCP recognizes the degradation signal and UbcH5 and the SCFβ-TrCP complex polyubiquitinate lysine residues on IκBα, which marks it for degradation by the 26S proteasome
